NR1I3, nuclear receptor subfamily 1, group I, member 3 (Homo sapiens)
============================================================

Lipid-related gene in the LIPID MAPS Proteome Database (LMP001750). Gene ID 9970. UniProt Q14994.

Synonyms: CAR; CAR1; MB67
Map Location: 1q23.3
Summary: This gene encodes a member of the nuclear receptor superfamily, and is a key regulator of xenobiotic and endobiotic metabolism. The protein binds to DNA as a monomer or a heterodimer with the retinoid X receptor and regulates the transcription of target genes involved in drug metabolism and bilirubin clearance, such as cytochrome P450 family members. Unlike most nuclear receptors, this transcriptional regulator is constitutively active in the absence of ligand but is regulated by both agonists and inverse agonists. Ligand binding results in translocation of this protein to the nucleus, where it activates or represses target gene transcription. These ligands include bilirubin, a variety of foreign compounds, steroid hormones, and prescription drugs. Multiple transcript variants encoding different isoforms have been found for this gene. [provided by RefSeq, Jul 2008]
Function: Binds and transactivates the retinoic acid response elements that control expression of the retinoic acid receptor beta 2 and alcohol dehydrogenase 3 genes. Transactivates both the phenobarbital responsive element module of the human CYP2B6 gene and the CYP3A4 xenobiotic response element.
Induction: By dexamethasone.
Ptm: Phosphorylated at Thr-38 by PKC, dephosphorylation of Thr-38 is required for nuclear translocation and activation.
Similarity: Belongs to the nuclear hormone receptor family. NR1 subfamily.
Similarity: Contains 1 nuclear receptor DNA-binding domain.
Subcellular Location: Nucleus. Cytoplasm. Cytoplasm, cytoskeleton. Note=Recruited to the cytoplasm by DNAJC7.
Subunit: Interacts with ECT2 (By similarity). Heterodimer of NR1I3 and RXR. Interacts with PSMC4. Directly interacts with DNAJC7. The DNAJC7-NR1I3 complex may also include HSP90 (By similarity).
Tissue Specificity: Predominantly expressed in liver.
GO function: androgen receptor activity (TAS); DNA binding (TAS); ligand-activated sequence-specific DNA binding RNA polymerase II transcription factor activity (TAS); RNA polymerase II regulatory region sequence-specific DNA binding (IDA); RNA polymerase II transcription regulatory region sequence-specific DNA binding transcription factor activity involved in positive regulation of transcription (IDA); sequence-specific DNA binding transcription factor activity (TAS); thyroid hormone receptor activity (IEA); transcription coactivator activity (TAS); zinc ion binding (IEA)
GO process: androgen receptor signaling pathway (TAS); gene expression (TAS); intracellular receptor signaling pathway (TAS); negative regulation of transcription, DNA-templated (IEA); positive regulation of transcription from RNA polymerase II promoter (IDA); signal transduction (TAS); transcription initiation from RNA polymerase II promoter (TAS)
GO component: cytoplasm (ISS); cytoskeleton (IEA); cytosol (IEA); nucleoplasm (TAS); nucleus (ISS)
Domains: Nuclear hormone receptor, ligand-binding; Nuclear hormone receptor, ligand-binding, core; Steroid hormone receptor; Thyroid hormone receptor; Zinc finger, NHR/GATA-type; Zinc finger, nuclear hormone receptor-type